MNXR149310: arsenite:azurin oxidoreductase

Reaction: arsenite(3-) (MNXM1092581) + 2 Oxidized azurin (MNXM731168) + H2O (WATER) = arsenate (MNXM1137656) + 2 Reduced azurin (MNXM734752)
Not balanced or not checked.
Compounds:
- arsenite(3-) (MNXM1092581; chebi:29866), AsO3, charge -3, SMILES [O-][As]([O-])[O-]
- Oxidized azurin (MNXM731168; keggC:C05357)
- H2O (WATER; mnx:WATER), H2O, charge 0, SMILES [H]O[H]
- arsenate (MNXM1137656; chebi:48597), HAsO4, charge -2, SMILES [H]O[As](=O)([O-])[O-]
- Reduced azurin (MNXM734752; keggC:C05358)
EC numbers: 1.20.9.1 (arsenate reductase (azurin))

The same reaction in each source database:
- KEGG R05751 (arsenite:azurin oxidoreductase): Arsenite + H2O + 2 Oxidized azurin <=> Arsenate ion + 2 Reduced azurin + 2 H+
